# 2-oxoglutarate-dependent dioxygenase ecdG (gene ECDG, UniProt K0E678, HMDBP13370); also called Echinocandin B biosynthetic cluster protein G

Organism: Aspergillus sp. ATCC 58397
EC: 1.14.-.-
Specific function: 2-oxoglutarate-dependent dioxygenase; part of the gene cluster that mediates the biosynthesis of echinocandin B, a fungal lipidated cyclic hexapeptide that acts as an antifungal agent (PubMed:22998630). Linoleoyl-AMP, produced by the fatty-acyl-AMP ligase ecdI, is transferred to the initiation carrier domain (T0) of ecdA (PubMed:22998630). The linoleoyl-S-phosphopantetheinyl-T0 is sequentially extended with L-ornithine, L-threonine, L-proline, L-homotyrosine, L-threonine, and 4R-methyl-L-proline to form the linear hexapeptide (PubMed:22998630). Thereafter, the terminal condensation (C7) performs macrocyclization of the NRPS product and the cyclic scaffold is released from ecdA (PubMed:22998630). All six of the amino acid residues are hydroxylated, including 4R,5R-dihydroxy-L-ornithine, 4R-hydroxyl-L-proline, 3S,4S-dihydroxy-L-homotyrosine, and 3S-hydroxyl-4S-methyl-L-prolin (PubMed:22998630). In the pathway, all the hydroxylation reactions are proposed to occur following completion of the cyclic peptide, so the unhydroxylated precursor produced by ecdA will undergo six rounds of hydroxylation (PubMed:22998630). Five hydroxylase genes (ecdG, ecdH, ecdK, htyE and htyF) are embedded within the echinocandin B (ecd) and L-homotyrosine (hty) clusters (PubMed:22998630).
Domains: 2OG-FeII_Oxy (PF03171)

## Associated metabolites
Echinocandin B

## Gene Ontology
Molecular function: metal ion binding; oxidoreductase activity

## References
PMID 22998630